# NBN
Type: protein
Organism: Homo sapiens
Identifier: O60934
Protein name: Nibrin

Targets:
1. NBN up-regulates ATM by binding. PMID 18854157, PMID 15758953
2. NBN is a component of MRE11/RAD50/NBS1 (complex). PMID 17713585